Organism: Desulfosudis oleivorans (strain DSM 6200 / JCM 39069 / Hxd3) (Desulfococcus oleovorans)

Sub-pathway: riboflavin from 2-hydroxy-3-oxobutyl phosphate and 5-amino-6-(D-ribitylamino)uracil
Step 1 of 2: 6,7-dimethyl-8-ribityllumazine synthase, gene ribH (Dole_2076), UniProt A8ZTU7, EC 2.5.1.78
  (2S)-2-hydroxy-3-oxobutyl phosphate + 5-amino-6-(D-ribitylamino)uracil = 6,7-dimethyl-8-(1-D-ribityl)lumazine + phosphate + 2 H2O + H(+) [RHEA:26152]
  Evidence for the pathway: by sequence model

Pathway: riboflavin biosynthesis (cofactor biosynthesis) in Desulfosudis oleivorans (strain DSM 6200 / JCM 39069 / Hxd3) (Desulfococcus oleovorans).
